STB3 (SGD:S000002576)
Organism: Saccharomyces cerevisiae S288C
Type: Gene Ontology causal activity model

Annotated activities:
- STB3 has DNA-binding transcription activator activity, RNA polymerase II-specific; part of cellular response to glucose stimulus [PMID 17616518]
- STB3 acts in positive regulation of transcription by RNA polymerase II (happens during cellular response to glucose stimulus) [PMID 17616518]
- STB3 has sequence-specific DNA binding [PMID 19158363]
- STB3 has transcription cis-regulatory region binding [PMID 17616518]
Other statements:
- STB3 (located in cytoplasm) [PMID 22842922]
- STB3 (located in nucleus) [PMID 22842922]